Akt pathway activation leading to VCAM-1 expression in HIMEC
Vascular cell adhesion molecule-1 expression in human intestinal microvascular endothelial cells is regulated by PI 3-kinase/Akt/MAPK/NF-κB: inhibitory role of curcumin. David G. Binion, et al. Am J Physiol Gastrointest Liver Physiol. 2009 Aug;297(2):G259-G268. PMC2724083, Fig. 9

Akt pathway activation leading to VCAM-1 expression in HIMEC. Summary figure of hypothesized signaling pathways underlying VCAM-1 and MAdCAM-1 expression in HIMEC following TNF-α/LPS activation via Akt activation.

Possible Homo sapiens genes, matched automatically to the figure's text: MAPK11, NFKB2, AKT2, MADCAM1, MAPK14, MAPK10, RELA, AKT3, VCAM1, MAPK9, MAPK8, REL, IRF6, NFKB1, AKT1, RELB, MAPK12, TNF, MAPK13
